One subsystem of iEC1372_W3110, a genome-scale metabolic model of Escherichia coli str. K-12 substr. W3110: 1 reaction and 2 genes.
The model file names no subsystems; reactions are grouped by the subsystem or pathway that their identifiers have in BiGG, VMH, KEGG or MetaCyc, so a group may be only a fragment of its pathway.

1. HCO3 equilibration reaction, EC 4.2.1.1
   CO2 + H2O <-> H+ + Bicarbonate  (cytosol)
   Genes: Y7U_RS00640 or Y7U_RS01750
   Rhea 10749, 10748; KEGG R10092, R00132; MetaNetX MNXR100482

Genes: Y7U_RS00640, Y7U_RS01750

Subsystem: Butanoate metabolism